Organism: Staphylococcus aureus (strain NCTC 8325 / PS 47)

Member: D-alanine--D-alanine ligase, gene ddl (SAOUHSC_02318), UniProt Q2FWH3, EC 6.3.2.4
  2 D-alanine + ATP = D-alanyl-D-alanine + ADP + phosphate + H(+) [RHEA:11224]
  Cofactors: Mg(2+), Mn(2+)
  Location: Cytoplasm
  Evidence for the pathway: by sequence model
Member: Monofunctional glycosyltransferase, gene mgt (SAOUHSC_02012), UniProt Q93Q23, EC 2.4.99.28
  [GlcNAc-(1->4)-Mur2Ac(oyl-L-Ala-gamma-D-Glu-L-Lys-D-Ala-D-Ala)](n)-di-trans,octa-cis-undecaprenyl diphosphate + beta-D-GlcNAc-(1->4)-Mur2Ac(oyl-L-Ala-gamma-D-Glu-L-Lys-D-Ala-D-Ala)-di-trans,octa-cis-undecaprenyl diphosphate = [GlcNAc-(1->4)-Mur2Ac(oyl-L-Ala-gamma-D-Glu-L-Lys-D-Ala-D-Ala)](n+1)-di-trans,octa-cis-undecaprenyl diphosphate + di-trans,octa-cis-undecaprenyl diphosphate + H(+) [RHEA:23708] PMID:11466281
  Regulation: Activity increases 3-fold at pH 6.1. Inhibited by moenomycin A.
  Location: Cell membrane; Single-pass membrane protein
  Evidence for the pathway: curator inference
Member: Phospho-N-acetylmuramoyl-pentapeptide-transferase, gene mraY (SAOUHSC_01146), UniProt Q2FZ93, EC 2.7.8.13
  UDP-N-acetyl-alpha-D-muramoyl-L-alanyl-gamma-D-glutamyl-L-lysyl-D-alanyl-D-alanine + di-trans,octa-cis-undecaprenyl phosphate = Mur2Ac(oyl-L-Ala-gamma-D-Glu-L-Lys-D-Ala-D-Ala)-di-trans,octa-cis-undecaprenyl diphosphate + UMP [RHEA:21920] PMID:4208473
  Cofactors: Mg(2+)
  Location: Cell membrane; Multi-pass membrane protein
  Evidence for the pathway: by sequence model
Member: UDP-N-acetylenolpyruvoylglucosamine reductase, gene murB (SAOUHSC_00752), UniProt Q2G069, EC 1.3.1.98
  UDP-N-acetyl-alpha-D-muramate + NADP(+) = UDP-N-acetyl-3-O-(1-carboxyvinyl)-alpha-D-glucosamine + NADPH + H(+) [RHEA:12248]
  Cofactors: FAD
  Location: Cytoplasm
  Function: Cell wall formation.
  Evidence for the pathway: by sequence model
Member: UDP-N-acetylmuramate--L-alanine ligase, gene murC (SAOUHSC_01856), UniProt Q2FXJ0, EC 6.3.2.8
  UDP-N-acetyl-alpha-D-muramate + L-alanine + ATP = UDP-N-acetyl-alpha-D-muramoyl-L-alanine + ADP + phosphate + H(+) [RHEA:23372] PMID:20659527
  Location: Cytoplasm
  Evidence for the pathway: by sequence model
Member: UDP-N-acetylmuramoylalanine--D-glutamate ligase, gene murD (SAOUHSC_01147), UniProt Q2FZ92, EC 6.3.2.9
  UDP-N-acetyl-alpha-D-muramoyl-L-alanine + D-glutamate + ATP = UDP-N-acetyl-alpha-D-muramoyl-L-alanyl-D-glutamate + ADP + phosphate + H(+) [RHEA:16429] PMID:20659527
  Location: Cytoplasm
  Evidence for the pathway: by sequence model
Member: UDP-N-acetylmuramoyl-L-alanyl-D-glutamate--L-lysine ligase, gene murE (SAOUHSC_00954), UniProt Q2FZP6, EC 6.3.2.7
  UDP-N-acetyl-alpha-D-muramoyl-L-alanyl-D-glutamate + L-lysine + ATP = UDP-N-acetyl-alpha-D-muramoyl-L-alanyl-gamma-D-glutamyl-L-lysine + ADP + phosphate + H(+) [RHEA:17969] PMID:14114846, PMID:20659527
  Cofactors: Mg(2+)
  Location: Cytoplasm
  Evidence for the pathway: by sequence model
Member: UDP-N-acetylmuramoyl-tripeptide--D-alanyl-D-alanine ligase, gene murF (SAOUHSC_02317), UniProt Q2FWH4, EC 6.3.2.10
  UDP-N-acetyl-alpha-D-muramoyl-L-alanyl-gamma-D-glutamyl-L-lysine + D-alanyl-D-alanine + ATP = UDP-N-acetyl-alpha-D-muramoyl-L-alanyl-gamma-D-glutamyl-L-lysyl-D-alanyl-D-alanine + ADP + phosphate + H(+) [RHEA:16085] PMID:20659527
  Location: Cytoplasm
  Function: Involved in cell wall formation (PubMed:20659527). Catalyzes the final step in the synthesis of UDP-N-acetylmuramoyl-pentapeptide, the precursor of murein (PubMed:20659527). Catalyzes the addition of D-alanyl-D-alanine to UDP-MurNAc-L-alanyl-gamma-D-glutamyl-L-lysine (PubMed:20659527). In vitro, can also use the mesodiaminopimelic acid-containing form of UDP-MurNAc-tripeptide, with the same efficiency, revealing that the discrimination for the amino acid residue at the third position of the peptide in the peptidoglycans is entirely supported by MurE (PubMed:20659527).
  Evidence for the pathway: by sequence model
Member: UDP-N-acetylglucosamine--N-acetylmuramyl-(pentapeptide) pyrophosphoryl-undecaprenol N-acetylglucosamine transferase, gene murG (SAOUHSC_01424), UniProt Q2FYL5, EC 2.4.1.227
  Mur2Ac(oyl-L-Ala-gamma-D-Glu-L-Lys-D-Ala-D-Ala)-di-trans,octa-cis-undecaprenyl diphosphate + UDP-N-acetyl-alpha-D-glucosamine = beta-D-GlcNAc-(1->4)-Mur2Ac(oyl-L-Ala-gamma-D-Glu-L-Lys-D-Ala-D-Ala)-di-trans,octa-cis-undecaprenyl diphosphate + UDP + H(+) [RHEA:23192]
  Location: Cell membrane; Peripheral membrane protein; Cytoplasmic side
  Evidence for the pathway: by sequence model
Member: Glutamate racemase, gene murI (SAOUHSC_01106), UniProt Q2FZC6, EC 5.1.1.3
  L-glutamate = D-glutamate [RHEA:12813]
  Evidence for the pathway: by sequence model

Pathway: peptidoglycan biosynthesis (cell wall biogenesis) in Staphylococcus aureus (strain NCTC 8325 / PS 47).
